Protoheme biosynthesis in Mycobacterium tuberculosis (strain CDC 1551 / Oshkosh)

Class: Porphyrin-containing compound metabolism

Member: Coproporphyrinogen III oxidase, gene cgoX (MT2751), UniProt P9WMP0, EC 1.3.3.15
  coproporphyrinogen III + 3 O2 => coproporphyrin III + 3 H2O2 [RHEA:43436]
  Cofactors: FAD
  Location: Cytoplasm
  Function: Involved in coproporphyrin-dependent heme b biosynthesis. Catalyzes the oxidation of coproporphyrinogen III to coproporphyrin III.
  Evidence for the pathway: by similarity
Member: Coproheme decarboxylase, gene chdC (MT2750), UniProt P9WL44, EC 1.3.98.5
  Fe-coproporphyrin III + 2 H2O2 + 2 H(+) => heme b + 2 CO2 + 4 H2O [RHEA:56516]
  Fe-coproporphyrin III + H2O2 + H(+) => harderoheme III + CO2 + 2 H2O [RHEA:57940]
  harderoheme III + H2O2 + H(+) => heme b + CO2 + 2 H2O [RHEA:57944]
  Cofactors: Fe-coproporphyrin III
  Evidence for the pathway: by sequence model
Member: Coproporphyrin III ferrochelatase, gene cpfC (MT1532), UniProt P9WNE2, EC 4.99.1.9
  coproporphyrin III + Fe(2+) => Fe-coproporphyrin III + 2 H(+) [RHEA:49572]
  Cofactors: [2Fe-2S] cluster
  Location: Cytoplasm
  Evidence for the pathway: by sequence model
